PIAS1 Alleviates Hepatic Ischemia-Reperfusion Injury in Mice through a Mechanism Involving NFATc1 SUMOylation
PIAS1 Alleviates Hepatic Ischemia-Reperfusion Injury in Mice through a Mechanism Involving NFATc1 SUMOylation. Jing Luo, et al. Dis Markers. 2022;2022:4988539. PMC9452975, F7

The molecular mechanism of SUMO E3 ligase PIAS1 in HIRI through regulating NFATc1/HDAC1/IRF-1/p38 MAPK signaling pathway.

Possible Mus musculus genes, matched automatically to the figure's text: Nfatc1, su, Irf1
